Relations of Homo sapiens GDA in PathBank, through Pathway Commons
The pairs below are inferred automatically from reactions and complexes. Any citations are for those, not for the pair itself.

GDA catalyses a step that precedes the step catalysed by AQP8; ASRGL1; FTCD; HAL; SDS; UPB1.